UGT2B7 substrate
KEGG drug group DG03190

## Class
  Metabolizing enzyme substrate
  DG02924  UGT substrate

## Members
  D11066  Ertugliflozin and sitagliptin  <US>
  D10459  Empagliflozin (JAN/USAN/INN)  <JP/US>
  Ertugliflozin
  D10313  Ertugliflozin (USAN/INN)
  D11043  Ertugliflozin pidolate  <US>
  Ipragliflozin
  D10196  Ipragliflozin (INN)
  D10200  Ipragliflozin L-proline (JAN)  <JP>
  D09994  Selexipag (JAN/USAN/INN)  <JP/US>
  Acoramidis
  D11972  Acoramidis (USAN)
  D11973  Acoramidis hydrochloride (JAN/USAN)  <JP/US>
  D11441  Aprocitentan (USAN/INN)  <US>
  D12047  Drospirenone and estetrol  <JP/US>
  D11000  Vamorolone (USAN/INN)  <US>
  Asciminib
  D11403  Asciminib (USAN/INN)
  D11404  Asciminib hydrochloride (JAN/USAN)  <JP/US>
  D11675  Mirdametinib (USAN)  <US>
  Dihydrocodeine
  D07831  Dihydrocodeine (INN)
  D01481  Dihydrocodeine phosphate (JP19)  <JP>
  D03825  Dihydrocodeine bitartrate (USP)
  D07832  Dihydrocodeine thiocyanate
  D08695  dl-Methylephedrine hydrochloride, dihydrocodeine phosphate, diprophylline, diphenhydramine salicylate, acetaminophen and bromovalerylurea  <JP>
  D10915  Cannabidiol (JAN/USAN/INN)  <US>
  D11150  Cenobamate (JAN/USAN/INN)  <JP/US>
  D00365  Lorazepam (JP19/USP/INN)  <JP/US>
  Olodaterol
  D10145  Olodaterol (USAN/INN)
  D10020  Olodaterol hydrochloride (JAN/USAN)  <US>
  Codeine
  C06174  Codeine
  D00195  Codeine (USP)
  D02101  Codeine phosphate (USP); Codeine phosphate hydrate (JP19)  <JP>
  D03579  Codeine polistirex (USAN)
  D03580  Codeine sulfate (USP)  <US>
  D07740  Codeine hydrochloride
  D12312  Codeine phosphate and chlorpheniramine maleate  <US>
  D12313  Chlorpheniramine polistirex and codeine polistirex
  D04313  Dihydrocodeine phosphate, dl-methylephedrine hydrochloride and Chlorpheniramine maleate  <JP>
  D11064  Sitagliptin and ipragliflozin  <JP>
  D04338  Dihydrocodeine phosphate, ephedrine hydrochloride and ammmonium chloride
  D08697  Platycodon fluidextract, glycyrrhiza extract, plantago herb extract, peony root extract and dihydrocodeine phosphate
  D11860  Butalbital, aspirin, caffeine and codeine  <US>
  D11851  Butalbital, acetaminophen, caffeine and codeine phosphate  <US>
